Causal activity model. Organism: Danio rerio.

1. activity of nr6a1a [genetic interaction, mutant phenotype: PMID 41733738]
   is causally upstream of or within cloaca development [genetic interaction, mutant phenotype: PMID 41733738]

2. activity of nr6a1b [genetic interaction: PMID 41733738]
   is causally upstream of or within cloaca development [genetic interaction: PMID 41733738]

3. activity of nr6a1a [mutant phenotype: PMID 41733738]
   is causally upstream of or within pronephros development [mutant phenotype: PMID 41733738]

4. activity of nr6a1a [mutant phenotype: PMID 41733738]
   is causally upstream of or within regulation of bone development [mutant phenotype: PMID 41733738]

Gene products: nr6a1a, nr6a1b

Model: Cloaca development enabled by nr6a1a and nr6a1b Drer